IMP biosynthesis via de novo pathway in Shewanella amazonensis (strain ATCC BAA-1098 / SB2B)

Class: Purine metabolism

Sub-pathway: 5-amino-1-(5-phospho-D-ribosyl)imidazole-4-carboxamide from 5-amino-1-(5-phospho-D-ribosyl)imidazole-4-carboxylate
Step 1 of 2: Phosphoribosylaminoimidazole-succinocarboxamide synthase, gene purC (Sama_0491), UniProt A1S2U5, EC 6.3.2.6
  5-amino-1-(5-phospho-D-ribosyl)imidazole-4-carboxylate + L-aspartate + ATP = (2S)-2-[5-amino-1-(5-phospho-beta-D-ribosyl)imidazole-4-carboxamido]succinate + ADP + phosphate + 2 H(+) [RHEA:22628]
  Evidence for the pathway: by sequence model

Sub-pathway: 5-formamido-1-(5-phospho-D-ribosyl)imidazole-4-carboxamide from 5-amino-1-(5-phospho-D-ribosyl)imidazole-4-carboxamide (10-formyl THF route)
Step 1 of 1: Bifunctional purine biosynthesis protein PurH, gene purH (Sama_0395), UniProt A1S2J9, EC 2.1.2.3, 3.5.4.10
  (6R)-10-formyltetrahydrofolate + 5-amino-1-(5-phospho-beta-D-ribosyl)imidazole-4-carboxamide = 5-formamido-1-(5-phospho-D-ribosyl)imidazole-4-carboxamide + (6S)-5,6,7,8-tetrahydrofolate [RHEA:22192]
  IMP + H2O = 5-formamido-1-(5-phospho-D-ribosyl)imidazole-4-carboxamide [RHEA:18445]
  Evidence for the pathway: by sequence model

Sub-pathway: IMP from 5-formamido-1-(5-phospho-D-ribosyl)imidazole-4-carboxamide
Step 1 of 1: Bifunctional purine biosynthesis protein PurH, gene purH (Sama_0395), UniProt A1S2J9, EC 2.1.2.3, 3.5.4.10
  (6R)-10-formyltetrahydrofolate + 5-amino-1-(5-phospho-beta-D-ribosyl)imidazole-4-carboxamide = 5-formamido-1-(5-phospho-D-ribosyl)imidazole-4-carboxamide + (6S)-5,6,7,8-tetrahydrofolate [RHEA:22192]
  IMP + H2O = 5-formamido-1-(5-phospho-D-ribosyl)imidazole-4-carboxamide [RHEA:18445]
  Evidence for the pathway: by sequence model

Sub-pathway: N(2)-formyl-N(1)-(5-phospho-D-ribosyl)glycinamide from N(1)-(5-phospho-D-ribosyl)glycinamide (formate route)
Step 1 of 1: Formate-dependent phosphoribosylglycinamide formyltransferase, gene purT (Sama_2807), UniProt A1S9F3, EC 6.3.1.21
  N(1)-(5-phospho-beta-D-ribosyl)glycinamide + formate + ATP => N(2)-formyl-N(1)-(5-phospho-beta-D-ribosyl)glycinamide + ADP + phosphate + H(+) [RHEA:24829]
  Function: Involved in the de novo purine biosynthesis. Catalyzes the transfer of formate to 5-phospho-ribosyl-glycinamide (GAR), producing 5-phospho-ribosyl-N-formylglycinamide (FGAR). Formate is provided by PurU via hydrolysis of 10-formyl-tetrahydrofolate.
  Evidence for the pathway: by sequence model

Sub-pathway: 5-amino-1-(5-phospho-D-ribosyl)imidazole from N(2)-formyl-N(1)-(5-phospho-D-ribosyl)glycinamide
Step 2 of 2: Phosphoribosylformylglycinamidine cyclo-ligase, gene purM (Sama_2097), UniProt A1S7E6, EC 6.3.3.1
  2-formamido-N(1)-(5-O-phospho-beta-D-ribosyl)acetamidine + ATP = 5-amino-1-(5-phospho-beta-D-ribosyl)imidazole + ADP + phosphate + H(+) [RHEA:23032]
  Location: Cytoplasm
  Evidence for the pathway: by sequence model
